# (3R)-2-(2-carboxyethyl)-3-methyl-6-oxocyclohex-1-ene-1-carboxyl-CoA + H2O <=> 9-Carboxy-6-methyl-3,7-dioxononanoyl-CoA
KEGG reaction R13482

Equation
(3R)-2-(2-carboxyethyl)-3-methyl-6-oxocyclohex-1-ene-1-carboxyl-CoA + H2O <=> 9-Carboxy-6-methyl-3,7-dioxononanoyl-CoA

Compounds
  H2O (C00001, H2O)
  (3R)-2-(2-carboxyethyl)-3-methyl-6-oxocyclohex-1-ene-1-carboxyl-CoA (C23020, C32H48N7O20P3S)
  9-Carboxy-6-methyl-3,7-dioxononanoyl-CoA (C23021, C32H50N7O21P3S)

Pathways
  Steroid degradation (map00984)
  Microbial metabolism in diverse environments (map01120)

Enzymes
  (EC 4.1.-.-)

Orthologs
  COCHEA-CoA hydrolase alpha subunit (scdL1, ipdA, K28228)
  COCHEA-CoA hydrolase beta subunit (scdL2, ipdB, K28229)

Comment
  COCHEA-CoA hydrolase

References
  Horinouchi M et al. Steroid Degradation in Comamonas testosteroni TA441: Identification of Metabolites and the Genes Involved in the Reactions Necessary before D-Ring  Cleavage. Appl Environ Microbiol 84:e01324-18 (2018) PMID:30194104
  Crowe AM et al. IpdAB, a virulence factor in Mycobacterium tuberculosis, is a cholesterol  ring-cleaving hydrolase. Proc Natl Acad Sci U S A 115:E3378-E3387 (2018) PMID:29581275
